Hypothetic scheme of cell death induction pathway triggered roscovitine and CR8 in human neuroblastoma (NB) cells
CDK Inhibitors Roscovitine and CR8 Trigger Mcl-1 Down-Regulation and Apoptotic Cell Death in Neuroblastoma Cells. Karima Bettayeb, et al. Genes Cancer. 2010 Apr;1(4):369-380. PMC3092200, F9

Hypothetic scheme of cell death induction pathway triggered roscovitine and CR8 in human neuroblastoma (NB) cells. In growing NB cells, the cell survival/cell death balance is maintained by the Bcl-2 family member Mcl-1, a survival factor that binds to and neutralizes proapoptotic proteins such as Noxa. Mcl-1 is a short-lived protein being constantly synthesized (through RNA polymerase 2, itself under the control of CDK7/cyclin H and CDK9/cyclin T) and constantly degraded (through the Mcl-1 ubiquitin ligase [MULE] and the proteasome). The CDK inhibitors roscovitine and CR8 interact with CDK7 and CDK9, preventing phosphorylation of RNA polymerase 2 at Ser-2 and Ser-9, respectively. Consequently, mRNA synthesis is inhibited. Short-lived mRNAs and short-lived proteins are down-regulated. This is the case for Mcl-1. Reduction of Mcl-1 protein level results in a transient increase in free Noxa protein, which triggers apoptotic cell death through a Bax/Bak-dependent pathway. Although p53 may be up-regulated, it is not involved in Mcl-1 down-regulation and cell death.

Text mining of the figure suggests these Homo sapiens genes: CDK9, CDK7, CCNH
